# Transferred to 1.6.5.10
EC 1.6.99.6
Class: Oxidoreductases > Acting on NADH or NADPH > With unknown physiological acceptors

Comment:
Transferred entry: NADPH dehydrogenase (quinone). Now EC 1.6.5.10, NADPH dehydrogenase (quinone)

History:
EC 1.6.99.6 created 1972, deleted 2011
